Peptidoglycan biosynthesis in Mycolicibacterium smegmatis (strain ATCC 700084 / mc(2)155) (Mycobacterium smegmatis)

Class: Cell wall biogenesis

Member: D-alanine--D-alanine ligase, gene ddl (MSMEG_2395), UniProt A0QUZ7, EC 6.3.2.4
  2 D-alanine + ATP = D-alanyl-D-alanine + ADP + phosphate + H(+) [RHEA:11224]
  Cofactors: Mg(2+), Mn(2+)
  Location: Cytoplasm
  Evidence for the pathway: by sequence model
Member: Phospho-N-acetylmuramoyl-pentapeptide-transferase, gene mraY (MSMEG_4230), UniProt A0R019, EC 2.7.8.13
  UDP-N-acetyl-alpha-D-muramoyl-L-alanyl-gamma-D-glutamyl-meso-2,6-diaminopimeloyl-D-alanyl-D-alanine + di-trans,octa-cis-undecaprenyl phosphate = di-trans,octa-cis-undecaprenyl diphospho-N-acetyl-alpha-D-muramoyl-L-alanyl-D-glutamyl-meso-2,6-diaminopimeloyl-D-alanyl-D-alanine + UMP [RHEA:28386]
  Cofactors: Mg(2+)
  Location: Cell membrane; Multi-pass membrane protein
  Evidence for the pathway: by sequence model
Member: UDP-N-acetylenolpyruvoylglucosamine reductase, gene murB (MSMEG_0928), UniProt A0QQZ3, EC 1.3.1.98
  UDP-N-acetyl-alpha-D-muramate + NADP(+) = UDP-N-acetyl-3-O-(1-carboxyvinyl)-alpha-D-glucosamine + NADPH + H(+) [RHEA:12248]
  Cofactors: FAD
  Location: Cytoplasm
  Evidence for the pathway: by sequence model
Member: UDP-N-acetylmuramate--L-alanine ligase, gene murC (MSMEG_4226), UniProt A0R015, EC 6.3.2.8
  UDP-N-acetyl-alpha-D-muramate + L-alanine + ATP = UDP-N-acetyl-alpha-D-muramoyl-L-alanine + ADP + phosphate + H(+) [RHEA:23372]
  Location: Cytoplasm
  Function: Cell wall formation.
  Evidence for the pathway: by sequence model
Member: UDP-N-acetylmuramoylalanine--D-glutamate ligase, gene murD (MSMEG_4229), UniProt A0R018, EC 6.3.2.9
  UDP-N-acetyl-alpha-D-muramoyl-L-alanine + D-glutamate + ATP = UDP-N-acetyl-alpha-D-muramoyl-L-alanyl-D-glutamate + ADP + phosphate + H(+) [RHEA:16429]
  Location: Cytoplasm
  Function: Cell wall formation. Catalyzes the addition of glutamate to the nucleotide precursor UDP-N-acetylmuramoyl-L-alanine (UMA).
  Evidence for the pathway: by sequence model
Member: UDP-N-acetylglucosamine--N-acetylmuramyl-(pentapeptide) pyrophosphoryl-undecaprenol N-acetylglucosamine transferase, gene murG (MSMEG_4227), UniProt A0R016, EC 2.4.1.227
  di-trans,octa-cis-undecaprenyl diphospho-N-acetyl-alpha-D-muramoyl-L-alanyl-D-glutamyl-meso-2,6-diaminopimeloyl-D-alanyl-D-alanine + UDP-N-acetyl-alpha-D-glucosamine = di-trans,octa-cis-undecaprenyl diphospho-[N-acetyl-alpha-D-glucosaminyl-(1->4)]-N-acetyl-alpha-D-muramoyl-L-alanyl-D-glutamyl-meso-2,6-diaminopimeloyl-D-alanyl-D-alanine + UDP + H(+) [RHEA:31227]
  Location: Cell membrane; Peripheral membrane protein; Cytoplasmic side
  Evidence for the pathway: by sequence model
Member: Glutamate racemase, gene murI (MSMEG_4903), UniProt A0R1X0, EC 5.1.1.3
  L-glutamate = D-glutamate [RHEA:12813]
  Function: Provides the (R)-glutamate required for cell wall biosynthesis.
  Evidence for the pathway: by sequence model
Member: Peptidoglycan D,D-transpeptidase PbpA, gene pbpA (MSMEG_0031), UniProt A0QNG3, EC 3.4.16.4
  Preferential cleavage: (Ac)2-L-Lys-D-Ala-|-D-Ala. Also transpeptidation of peptidyl-alanyl moieties that are N-acyl substituents of D-alanine.
  Location: Cell inner membrane; Single-pass type II membrane protein
  Evidence for the pathway: by similarity
Member: Penicillin-binding protein A1, gene ponA1 (MSMEG_6900), UniProt A0R7G2, EC 2.4.99.28, 3.4.16.4
  [GlcNAc-(1->4)-Mur2Ac(oyl-L-Ala-gamma-D-Glu-L-Lys-D-Ala-D-Ala)](n)-di-trans,octa-cis-undecaprenyl diphosphate + beta-D-GlcNAc-(1->4)-Mur2Ac(oyl-L-Ala-gamma-D-Glu-L-Lys-D-Ala-D-Ala)-di-trans,octa-cis-undecaprenyl diphosphate = [GlcNAc-(1->4)-Mur2Ac(oyl-L-Ala-gamma-D-Glu-L-Lys-D-Ala-D-Ala)](n+1)-di-trans,octa-cis-undecaprenyl diphosphate + di-trans,octa-cis-undecaprenyl diphosphate + H(+) [RHEA:23708]
  Preferential cleavage: (Ac)2-L-Lys-D-Ala-|-D-Ala. Also transpeptidation of peptidyl-alanyl moieties that are N-acyl substituents of D-alanine.
  Location: Cell membrane; Single-pass membrane protein
Member: Penicillin-binding protein A2, gene ponA2 (MSMEG_6201), UniProt A0R5I3, EC 2.4.99.28, 3.4.16.4
  [GlcNAc-(1->4)-Mur2Ac(oyl-L-Ala-gamma-D-Glu-L-Lys-D-Ala-D-Ala)](n)-di-trans,octa-cis-undecaprenyl diphosphate + beta-D-GlcNAc-(1->4)-Mur2Ac(oyl-L-Ala-gamma-D-Glu-L-Lys-D-Ala-D-Ala)-di-trans,octa-cis-undecaprenyl diphosphate = [GlcNAc-(1->4)-Mur2Ac(oyl-L-Ala-gamma-D-Glu-L-Lys-D-Ala-D-Ala)](n+1)-di-trans,octa-cis-undecaprenyl diphosphate + di-trans,octa-cis-undecaprenyl diphosphate + H(+) [RHEA:23708]
  Preferential cleavage: (Ac)2-L-Lys-D-Ala-|-D-Ala. Also transpeptidation of peptidyl-alanyl moieties that are N-acyl substituents of D-alanine.
  Location: Cell membrane; Single-pass membrane protein
  Function: Cell wall formation. Synthesis of cross-linked peptidoglycan from the lipid intermediates. The enzyme has a penicillin-insensitive transglycosylase N-terminal domain (formation of linear glycan strands) and a penicillin-sensitive transpeptidase C-terminal domain (cross-linking of the peptide subunits) (By similarity). Can bind penicillin (PubMed:20400545). It plays a role in stationary-phase survival and may be involved in adaptation to periods of nonreplication in response to starvation or anaerobiosis (PubMed:20400545). It also promotes membrane partitioning via its conserved transglycosylase domain (PubMed:37665120). Contribution to membrane partitioning is genetically separable from function in polar peptidoglycan assembly and cell morphology (PubMed:37665120).
  Evidence for the pathway: by similarity
Member: Penicillin-binding protein A3, gene ponA3 (MSMEG_4384), UniProt A0R0H1, EC 2.4.99.28, 3.4.16.4
  [GlcNAc-(1->4)-Mur2Ac(oyl-L-Ala-gamma-D-Glu-L-Lys-D-Ala-D-Ala)](n)-di-trans,octa-cis-undecaprenyl diphosphate + beta-D-GlcNAc-(1->4)-Mur2Ac(oyl-L-Ala-gamma-D-Glu-L-Lys-D-Ala-D-Ala)-di-trans,octa-cis-undecaprenyl diphosphate = [GlcNAc-(1->4)-Mur2Ac(oyl-L-Ala-gamma-D-Glu-L-Lys-D-Ala-D-Ala)](n+1)-di-trans,octa-cis-undecaprenyl diphosphate + di-trans,octa-cis-undecaprenyl diphosphate + H(+) [RHEA:23708]
  Preferential cleavage: (Ac)2-L-Lys-D-Ala-|-D-Ala. Also transpeptidation of peptidyl-alanyl moieties that are N-acyl substituents of D-alanine.
  Location: Cell membrane; Single-pass membrane protein
  Function: Cell wall formation. Synthesis of cross-linked peptidoglycan from the lipid intermediates. The enzyme has a penicillin-insensitive transglycosylase N-terminal domain (formation of linear glycan strands) and a penicillin-sensitive transpeptidase C-terminal domain (cross-linking of the peptide subunits) (By similarity). Can bind penicillin (PubMed:20400545). PonA3 can substitute for PonA2 during stationary-phase adaptation (PubMed:20400545).
  Evidence for the pathway: by similarity
